Caption: Functions associated with microglia in the homeostatic and activated states, including roles currently known and ascribed to microglial Hippo pathway components/YAP in Alzheimer’s disease (detailed in ). During homeostasis, microglia perform functions in the CNS to support neurons and to surveil for pathogens or other debris. Once activated by a number of possible stimuli, microglia change gene expression and function to increase their phagocytic ability, and to resolve infection/damage by releasing pro- and/or anti-inflammatory cytokines. These activated functions may result in resolution of infection/damage and thus neuroprotection or, for example, in neurodegenerative diseases, result in continued inflammation and subsequent neurotoxic effects. Current evidence suggests that the Hippo pathway and YAP have important roles in microglia in the pathogenesis of AD. AD, Alzheimer’s disease; AMPK, AMP-activated kinase; YAP, Yes-associated protein; Aβ, amyloid beta.
Paper: Mechanosensing and the Hippo Pathway in Microglia: A Potential Link to Alzheimer’s Disease Pathogenesis?. Lucrezia Bruno, et al. Cells. 2021 Nov;10(11):3144. PMC8622675, F1
Pathway figure: Mechanosensing and the Hippo Pathway in Microglia: A Potential Link to Alzheimer’s Disease Pathogenesis?
